Chang2011_MetabolicNetworkReconstruction_ChlamydomonasReinhardtii (BioModels MODEL1106200000): Tyrosine metabolism
Organism: Chlamydomonas reinhardtii
7 reactions and 8 genes.

1. maleylacetoacetate isomerase, nucleus (MAAIn), EC 5.2.1.2
   4-Maleylacetoacetate → 4-Fumarylacetoacetate  (nucleus)
   Genes: CRv4_Au5.s18.g7938.t1

2. L-tyrosine:2-oxoglutarate aminotransferase (TAT)
   2-Oxoglutarate + L-Tyrosine ⇌ 3-(4-Hydroxyphenyl)pyruvate + L-Glutamate  (cytosol)
   Genes: CRv4_Au5.s2.g8757.t1 or CRv4_Au5.s2.g9246.t1

3. 3-(4-Hydroxyphenyl)pyruvate keto-enol-isomerase (34HPPYRI), EC 5.3.2.1, 5.3.2.6
   3-(4-Hydroxyphenyl)pyruvate ⇌ 2-Hydroxy-3-(4-hydroxyphenyl)propenoate  (cytosol)
   Genes: CRv4_Au5.s17.g7048.t1

4. p-hydroxyphenylpyruvate dioxygenase (HPPD)
   3-(4-Hydroxyphenyl)pyruvate + O2 → CO2 + Homogentisate  (cytosol)
   Genes: CRv4_Au5.s2.g9516.t1 or CRv4_Au5.s2.g9517.t1

5. homogentisate 1,2-dioxygenase (HGDO)
   Homogentisate + O2 → 4-Maleylacetoacetate + H+  (cytosol)
   Genes: CRv4_Au5.s2.g8623.t1

6. maleylacetoacetate isomerase (MAAI)
   4-Maleylacetoacetate → 4-Fumarylacetoacetate  (cytosol)
   Genes: CRv4_Au5.s18.g7938.t1

7. fumarylacetoacetase (FAA)
   4-Fumarylacetoacetate + H2O → Acetoacetate + Fumarate + H+  (cytosol)
   Genes: CRv4_Au5.s17.g7701.t1